Biological Products
Sus scrofa, Comparative Toxicogenomics Database, MeSH D001688

Biological Products results in decreased expression of mRNA:
- CYP11A1, CYP17A1, CYP21A2, HSD3B1, INSL3, STAR (PMID 26055946)

Biological Products results in increased expression of mRNA:
- CYP1A1, GSR (PMID 26055946)

Biological Products affects the activity of protein:
- LHB (PMID 26055946)

Interactions in context:
- Biological Products inhibits the reaction [LHB protein results in increased secretion of Estradiol] (PMID 26055946)
- Biological Products inhibits the reaction [LHB protein results in increased secretion of Testosterone] (PMID 26055946)

Effects on cell and tissue processes:
- Biological Products affects androgen metabolic process, in Leydig Cells, Cells, Cultured (PMID 26055946)
- [Biological Products affects androgen metabolic process] which results in increased abundance of Testosterone, in Leydig Cells, Cells, Cultured (PMID 26055946)
- Biological Products affects estrogen metabolic process, in Leydig Cells, Cells, Cultured (PMID 26055946)
- [Biological Products affects estrogen metabolic process] which results in increased abundance of Estradiol, in Leydig Cells, Cells, Cultured (PMID 26055946)
